Organism: Mus musculus
Source: MouseCyc (gene list; steps from MetaCyc)

Genes (11): Bcat1, Bcat2, Bckdha, Bckdhb, Dbt, Ivd, Mccc2, Mccc1, Auh, Hmgcl, Hmgcll1

Pathway name: leucine degradation

Identifier: PWY3DJ-34120
